Renilla-luciferin 2-monooxygenase (EC 1.13.12.5): catalytic mechanism

Oblein, a protein from the bio-luminescent hydroid, Obleia longissima, is a calcium-regulated photoprotein. The addition of calcium regulates, but is not necessary for bio-luminescence and there is no requirement for an additional substrate (e.g. molecular oxygen). Calcium-regulated photoproteins are found in and are responsible for the light emission of a variety of bio-luminescent marine organisms, mostly coelenterates. Obelin consists of a single polypeptide chain to which the substrate, 2-hydroxy-coelenterazine is tightly, but not covalently bound. Calcium binding results in blue bio-luminescence via oxidative carboxylation of the substrate to the excited state coelenteramide product through several intermediates.
Reference protein: Obelin,  (Q27709) of Obelia longissima (Black sea hydrozoan) (Laomedea longissima)
Reaction: Renilla luciferin (CHEBI:16531) + dioxygen (CHEBI:15379) => oxidized Renilla luciferin (CHEBI:17959) + photon (CHEBI:30212) + carbon dioxide (CHEBI:16526)

Catalytic residues:
- His22 (His22 in PDB 1qv0 chain A, CATH 1.10.238.10): electrostatic stabiliser, proton acceptor
- Trp92 (Trp92 in PDB 1qv0 chain A, CATH 1.10.238.10): electrostatic stabiliser
- Tyr138 (Tyr138 in PDB 1qv0 chain A, CATH 1.10.238.10): electrostatic stabiliser
- His175 (His175 in PDB 1qv0 chain A, CATH 1.10.238.10): electrostatic stabiliser, proton acceptor
- Tyr190 (Tyr190 in PDB 1qv0 chain A, CATH 1.10.238.10): electrostatic stabiliser, proton acceptor, proton donor, proton relay

Mechanism proposal 1 (rating 3 of 3): The substrate, 2-hydroxy-coelenterazine is tightly, but not covalently bound to the oblein active site. Calcium binding initiates oxidative decarboxylation of the substrate to the product, coelenteramide, in its excited form. This proceeds via several intermediates with no requirment for added molecular oxygen since this is derived from the peroxy substitution of the coelenterazine itself. The energy is deposited into the excited state of the product, followed by the emission of a photon. Metal binding changes the His 175-Tyr 190 distance. The His 175 acts as a general base, and deprotonates the Tyr 190, which is hydrogen bonded to the substrate. The Tyr 190 then acts as a base on the substrate deprotonating it to leave an amide anion, stabilised by hydrogen bonding to Tyr 138. Decarboxylation occurs with a rearrangement, forming the amide ion excited state product. Proton transfer to His 22 generates the excited phenolate ion. This is stabilised by a His 22-phenolate ion pair, and also by the side group amine of Trp 92. Formation of the product from this stabilised excited form, with the emission of a photon (bioluminescence).
Step 1. The first step in catalysis is the hydroperoxidation of coelenterazine to form a coelenterazine 2-hydroperoxide intermediate.
Step 2. Ca2+ binding causes the Tyr190-His175 hydrogen bon to become stronger. His175 acts as a base to deprotonate Tyr190. The hydroperoxide protonatesd the tyrosinate, forming a peroxy anion.
Step 3. There is irreversible nucleophilic attack of the peroxy anion on the C3-carbon of coelenterazine to form a dioxetanone intermediate.
Step 4. The dioxetanone intermediate collapses and carbon dioxide is released.
Step 5. The oxyanion collapses to form the amide anion excited state of the product.
Step 6. Subsequent excited state proton transfer is proposed to transform the product into the excited phenolate ion-pair responsible for bioluminescence emission at longer wavelength. His22 acts as a base to deprotonate the phenol group. The product and native state of the enzyme can be restored by reversible proton transfer.
Chemical components: bimolecular nucleophilic addition, overall product formed, proton relay, aromatic bimolecular nucleophilic addition, intermediate collapse, decarboxylation, overall reactant used, intermediate formation, proton transfer
References: Spectral tuning of obelin bioluminescence by mutations of Trp92 (PMID:14596937); Ca2+-Regulated Photoproteins: Structural Insight into the Bioluminescence Mechanism (PMID:15196050)
